Pathway figure: Schematic representations of melatonin-dependent regulation of BAPP processing secretases and its possible underlying mechanisms
Paper: Mechanisms of Melatonin in Alleviating Alzheimer’s Disease. Mayuri Shukla, et al. Curr Neuropharmacol. 2017 Oct;15(7):1010-1031. PMC5652010, Fig. (2)
Text mining of the figure suggests these Mus musculus genes: Adam10, Bace1, gs, Gs

Caption: Schematic representations of melatonin-dependent regulation of βAPP processing secretases and its possible underlying mechanisms. The proteolytic processing of βAPP by the non-amyloidogenic pathway precludes Aβ formation. Cleavage by α-secretase (ADAM 10) releases sAPPα and C83 which further undergoes cleavage by γ-secretase to generate P3 and AICD fragments; thereby preventing the generation and release of Aβ peptides. In amyloidogenic pathway, βAPP is cleaved by β-secretase (BACE1) releasing sAPPβ and C99 which is subsequently cleaved by γ-secretase to produce Aβ 1-40 and Aβ 1-42 peptides. Stimulation of the melatonin receptors located at the plasma membrane induce ERK phosphorylation probably via three distinct signaling pathways (Gq/PLC/PKC, Gi/PI3K/PDK1/PKC or Gs/cAMP/PKA) thus triggering the activation of transcription factors CREB, Oct-1, and HIF-1 which further increase ADAM10 promoter transactivation and mRNA levels consequently granting more α-secretase activity and sAPPα production fomenting neuroprotection. In the amyloidogenic pathway, melatonin in a receptor-dependent manner attenuates BACE1 and PS1 protein expression and transcriptional levels and decreases levels of C99 which is further cleaved by γ-secretase to generate Aβ peptide. BACE1 promoter region has multiple transcription factor binding sites like for NF-κB. Melatonin inhibits NF-κB activation which could possibly regulate melatonin induced decrease in BACE1 and C99 expression. Thus melatonin-dependent transcriptional activation of α-secretases and down regulation of BACE1 and PSI levels strongly indicates the beneficial role of melatonin in AD pathology thereby precluding Aβ production. Aβ, beta-amyloid; ADAM10, α-secretase; BACE1, β-secretase; Mel, melatonin; MT1/2, melatonin receptor; NF-κB, nuclear factor- kappa light-chain enhancer of activated B cells; PS1, presenilin1; PKA, Protein kinase A; MEK1, mitogen-activated protein kinase kinase 1; AICD, The amyloid precursor protein intracellular domain.
